MNXR165048: 3,6-dichloropyridine-2,5-diol,FADH2:oxygen oxidoreductase (dechlorinating)

Reaction: FADH2 (MNXM1105762) + H(+) (MNXM1) + O2 (MNXM735438) + 3,6-dichloropyridine-2,5-diol (MNXM747791) = FAD (MNXM1364149) + 6-chloro-3-hydroxypyridine-2,5-dione (MNXM147776) + chloride (MNXM735978) + H2O (WATER)
Mass and charge balanced.
Compounds:
- FADH2 (MNXM1105762; chebi:58307), C27H33N9O15P2, charge -2, SMILES CC1=CC2=C(C=C1C)N(C[C@H](O)[C@H](O)[C@H](O)COP(=O)([O-])OP(=O)([O-])OC[C@H]1O[C@@H](N3C=NC4=C3N=CN=C4N)[C@H](O)[C@@H]1O)C1=C(N2)C(=O)NC(=O)N1
- H(+) (MNXM1; mnx:PROTON), H, charge 1, SMILES [H+]
- O2 (MNXM735438; chebi:15379), O2, charge 0, SMILES O=O
- 3,6-dichloropyridine-2,5-diol (MNXM747791; chebi:147301), C5H2Cl2NO2, charge -1, SMILES [O-]C1=C(Cl)N=C(O)C(Cl)=C1
- FAD (MNXM1364149; chebi:57692), C27H33N9O15P2, charge 0, SMILES CC1=CC2=C(C=C1C)N(C[C@H](O)[C@H](O)[C@H](O)COP(=O)(O)OP(=O)(O)OC[C@H]1O[C@@H](N3C=NC4=C3N=CN=C4N)[C@H](O)[C@@H]1O)C1=NC(=O)NC(=O)C1=N2
- 6-chloro-3-hydroxypyridine-2,5-dione (MNXM147776; chebi:144867), C5HClNO3, charge -1, SMILES O=C1C=C([O-])C(=O)N=C1Cl
- chloride (MNXM735978; chebi:17996), Cl, charge -1, SMILES [Cl-]
- H2O (WATER; mnx:WATER), H2O, charge 0, SMILES [H]O[H]
EC numbers: 1.14.14.172 (3,5,6-trichloropyridin-2-ol monooxygenase)

The same reaction in each source database:
- KEGG R12618 (3,6-dichloropyridine-2,5-diol,FADH2:oxygen oxidoreductase (dechlorinating)): 3,6-Dichloropyridine-2,5-diol + FADH2 + Oxygen <=> 6-Chloro-3-hydroxypyridine-2,5-dione + Cl- + FAD + H2O
- MetaCyc RXN-20727: 3,6-dichloropyridine-2,5-diol + FADH2 + dioxygen => 6-chloro-3-hydroxypyridine-2,5-dione + FAD + chloride + H2O + 2 H+
- Rhea 63404: 3,6-dichloropyridine-2,5-diol + FADH2 + O2 = 6-chloro-3-hydroxypyridine-2,5-dione + FAD + chloride + H2O + 2 H(+)
